Reaction: 2-Phospho-D-glycerate <-> Phosphoenolpyruvate + H2O (SABIO-RK) (part 2 of 4)

Oryctolagus cuniculus: phosphopyruvate hydratase (EC 4.2.1.11), ENO3 (P25704). Source: Isolation and characterization of enolase from the rhesus monkey (Macaca mulatta) (PMID 4622436).
  2-Phospho-D-glycerate => H2O + Phosphoenolpyruvate; tissue skeletal muscle; activated by Mg2+; rate law Michaelis-Menten; pH 7; Vmax 0.001433 katal g^-1, Km(2-Phospho-D-glycerate) 0.000125 M, concentration(Mg2+) 0.001 M, concentration(2-Phospho-D-glycerate) 0 to 0.001 M, kcat 128.3 s^-1
Oryctolagus cuniculus: phosphopyruvate hydratase (EC 4.2.1.11), ENO3 (P25704). Source: Competition of several enzymes for a common substrate: a possible model of cellular events (PMID 5367801).
  H2O + Phosphoenolpyruvate => 2-Phospho-D-glycerate; tissue muscle; rate law Michaelis-Menten; pH 7.6, 37 °C; Km(Phosphoenolpyruvate) 0.00048 M, Vmax 6.667e-14 mol/s, concentration(unknown compound) 0.00267 mg/ml
Oryctolagus cuniculus: phosphopyruvate hydratase (EC 4.2.1.11), ENO3 (P25704). Source: Stereoselective interactions of phosphoenolpyruvate analogues with phosphoenolpyruvate-utilizing enzymes (PMID 5484464).
  2-Phospho-D-glycerate => Phosphoenolpyruvate + H2O; tissue muscle; inhibited by L-Phospholactate; rate law Competitive inhibition; pH 7.5, 30 °C; Ki(L-Phospholactate) 6.5e-05 ± 1.5e-05 M, Km(2-Phospho-D-glycerate) 1.6e-05 ± 5e-06 M
  2-Phospho-D-glycerate => H2O + Phosphoenolpyruvate; tissue muscle; inhibited by D-Phospholactate; rate law Competitive inhibition; pH 7.5, 30 °C; Ki(D-Phospholactate) 7.5e-05 ± 5e-06 M, Km(2-Phospho-D-glycerate) 1.6e-05 ± 5e-06 M
Oryctolagus cuniculus: phosphopyruvate hydratase (EC 4.2.1.11), ENO3 (P25704). Source: Steady state relaxation of enolase in vitro and metabolic throughput in vivo of red and white rabbit muscles (PMID 5781277).
  2-Phospho-D-glycerate => H2O + Phosphoenolpyruvate; tissue muscle; rate law Reversible Michaelis-Menten; pH 6.4, 37 °C; Km(Phosphoenolpyruvate) 2.7e-05 M, concentration(unknown compound) 0.0016 mg/ml, concentration(2-Phospho-D-glycerate) 1.3e-05 to 6.5e-05 M, Vmax 1.067e-06 M s^-1, Km(2-Phospho-D-glycerate) 2.7e-05 M, Keq 4.8, Vmax 5e-06 M s^-1, concentration(Phosphoenolpyruvate) 6.2e-05 to 0.00031 M
  2-Phospho-D-glycerate => H2O + Phosphoenolpyruvate; tissue muscle; rate law Reversible Michaelis-Menten; pH 6.9, 37 °C; Km(Phosphoenolpyruvate) 2.5e-05 M, Vmax 4.117e-06 M s^-1, concentration(2-Phospho-D-glycerate) 1.1e-05 to 5.5e-05 M, Keq 5.8, concentration(Phosphoenolpyruvate) 6.4e-05 to 0.00032 M, Vmax 7.167e-07 M s^-1, Km(2-Phospho-D-glycerate) 2.5e-05 M, concentration(unknown compound) 0.0016 mg/ml
  2-Phospho-D-glycerate => Phosphoenolpyruvate + H2O; tissue muscle; rate law Reversible Michaelis-Menten; pH 7.5, 37 °C; concentration(unknown compound) 0.0016 mg/ml, Km(2-Phospho-D-glycerate) 2e-05 M, concentration(Phosphoenolpyruvate) 6.5e-05 to 0.000326 M, Keq 6.7, Vmax 2.433e-06 M s^-1, Km(Phosphoenolpyruvate) 2e-05 M, Vmax 3.667e-07 M s^-1, concentration(2-Phospho-D-glycerate) 1e-05 to 4.9e-05 M
  2-Phospho-D-glycerate => H2O + Phosphoenolpyruvate; tissue muscle; rate law Reversible Michaelis-Menten; pH 6.4, 37 °C; Vmax 1.067e-06 M s^-1, Km(Phosphoenolpyruvate) 3e-05 M, concentration(Phosphoenolpyruvate) 6.2e-05 to 0.00031 M, concentration(unknown compound) 0.0016 mg/ml, concentration(2-Phospho-D-glycerate) 1.3e-05 to 6.5e-05 M, Keq 4.8, Vmax 4.683e-06 M s^-1, Km(2-Phospho-D-glycerate) 2.6e-05 M
  2-Phospho-D-glycerate => Phosphoenolpyruvate + H2O; tissue muscle; rate law Reversible Michaelis-Menten; pH 6.9, 37 °C; Vmax 3.8e-06 M s^-1, Keq 5.8, concentration(2-Phospho-D-glycerate) 1.1e-05 to 5.5e-05 M, concentration(unknown compound) 0.0016 mg/ml, Km(2-Phospho-D-glycerate) 2.4e-05 M, Vmax 7.333e-07 M s^-1, Km(Phosphoenolpyruvate) 2.6e-05 M, concentration(Phosphoenolpyruvate) 6.4e-05 to 0.00032 M
  2-Phospho-D-glycerate => H2O + Phosphoenolpyruvate; tissue muscle; rate law Reversible Michaelis-Menten; pH 7.5, 37 °C; concentration(unknown compound) 0.0016 mg/ml, Km(2-Phospho-D-glycerate) 2.1e-05 M, concentration(2-Phospho-D-glycerate) 1e-05 to 4.9e-05 M, Vmax 2.167e-06 M s^-1, Km(Phosphoenolpyruvate) 2.4e-05 M, Vmax 3.667e-07 M s^-1, Keq 6.7, concentration(Phosphoenolpyruvate) 6.5e-05 to 0.000326 M
Oryctolagus cuniculus: phosphopyruvate hydratase (EC 4.2.1.11), ENO3 (P25704). Source: Water-insoluble enzymes: kinetics of rabbit muscle enolase embedded within an insoluble carrier (PMID 5815115).
  2-Phospho-D-glycerate => Phosphoenolpyruvate + H2O; tissue muscle; cofactor Mg2+; rate law Michaelis-Menten; pH 7.4, 20 °C; concentration(Mg2+) 0.0027 M, concentration(unknown compound) 0.00667 mg/ml, Km(2-Phospho-D-glycerate) 0.0004 M, concentration(2-Phospho-D-glycerate) 0 to 0.003 M
  2-Phospho-D-glycerate => H2O + Phosphoenolpyruvate; tissue muscle; cofactor Mg2+; rate law Michaelis-Menten; pH 7.4, 20 °C; concentration(Mg2+) 0.0027 M, Km(2-Phospho-D-glycerate) 0.0004 M, concentration(2-Phospho-D-glycerate) 0 to 0.003 M
Oryctolagus cuniculus: phosphopyruvate hydratase (EC 4.2.1.11), ENO3 (P25704). Source: Mechanism of action of enolase: effect of the beta-hydroxy group on the rate of dissociation of the alpha-carbon-hydrogen bond (PMID 7006686).
  2-Phospho-D-glycerate => Phosphoenolpyruvate + H2O; tissue muscle; rate law Michaelis-Menten; pH 7.8, 25 °C; Km(2-Phospho-D-glycerate) 8e-05 M, concentration(2-Phospho-D-glycerate) 0.0001 to 0.04 M, Vmax 20 s^-1
  2-Phospho-D-glycerate => H2O + Phosphoenolpyruvate; tissue muscle; inhibited by 3-Chloro 2-phospholactate; rate law Competitive inhibition; pH 7, 25 °C; Ki(3-Chloro 2-phospholactate) 0.005 M, concentration(3-Chloro 2-phospholactate) 0.0001 to 0.04 M, concentration(unknown compound) 0.005 to 0.1 mg/ml
Oryctolagus cuniculus: phosphopyruvate hydratase (EC 4.2.1.11), ENO3 (P25704). Source: Mechanism of rabbit muscle enolase: identification of the rate-limiting steps and the site of Li+ inhibition (PMID 8651685).
  2-Phospho-D-glycerate => H2O + Phosphoenolpyruvate; tissue muscle; inhibited by Li+; cofactor Mn2+; rate law Substrate inhibition; recombinant; pH 6.1, 25 °C; concentration(Li+) 0.025 M, kcat 29.9 ± 0.5 s^-1, Km(Mn2+) 3.26e-05 ± 1e-06 M, concentration(2-Phospho-D-glycerate) 0.001 M, concentration(Mn2+) 0 to 0.0002 M, Ki(Mn2+) 0.0001926 ± 6.2e-06 M
  2-Phospho-D-glycerate => H2O + Phosphoenolpyruvate; tissue muscle; cofactor Mn2+; rate law Substrate inhibition; recombinant; pH 7.1, 25 °C; Ki(Mn2+) 3.13e-05 M, concentration(Mn2+) 0 to 0.0002 M, kcat 19.7 s^-1, concentration(2-Phospho-D-glycerate) 0.001 M, Km(Mn2+) 2.5e-06 M, Vmax 1.9e-06 M s^-1
  2-Phospho-D-glycerate => Phosphoenolpyruvate + H2O; tissue muscle; cofactor Mn2+; rate law Substrate inhibition; recombinant; Ki(Mn2+) 2.84e-05 ± 3.6e-06 M, Km(Mn2+) 3e-06 ± 9e-07 M, concentration(2-Phospho-D-glycerate) 0.001 M, kcat 25.1 ± 3.8 s^-1, concentration(Mn2+) 1e-06 to 0.00015 M
Planorbis corneus: phosphopyruvate hydratase (EC 4.2.1.11). Source: Comparative studies on structural and catalytic properties of enolases (PMID 4998832).
  2-Phospho-D-glycerate => H2O + Phosphoenolpyruvate; pH 6.95, 25 °C; Km(2-Phospho-D-glycerate) 0.00028 M, concentration(2-Phospho-D-glycerate) 2e-05 to 0.0006 M
Plasmodium falciparum: phosphopyruvate hydratase (EC 4.2.1.11), ENO (Q27727). Source: Construction and validation of a detailed kinetic model of glycolysis in Plasmodium falciparum (PMID 25693925).
  2-Phospho-D-glycerate => Phosphoenolpyruvate + H2O; Kd(Phosphoenolpyruvate) 0.00129 M, Keq 4.6, Vmax 0.004772 M s^-1, Kd(2-Phospho-D-glycerate) 0.000521 M
Plasmodium falciparum: phosphopyruvate hydratase (EC 4.2.1.11), ENO (Q8IJN7). Source: Cloning, over-expression, purification and characterization of Plasmodium falciparum enolase (PMID 15606772).
  2-Phospho-D-glycerate => H2O + Phosphoenolpyruvate; rate law Michaelis-Menten; recombinant; pH 7.4, 20 °C; concentration(2-Phospho-D-glycerate) 0 to 0.0015 M, Km(2-Phospho-D-glycerate) 4.1e-05 ± 4e-06 M, concentration(unknown compound) 0.3 mg/ml
  H2O + Phosphoenolpyruvate => 2-Phospho-D-glycerate; rate law Michaelis-Menten; recombinant; pH 7.4, 20 °C; concentration(Phosphoenolpyruvate) 0 to 0.0015 M, concentration(unknown compound) 0.6 mg/ml, Km(Phosphoenolpyruvate) 0.00025 ± 3e-05 M
  H2O + Phosphoenolpyruvate => 2-Phospho-D-glycerate; activated by Mg2+; rate law Catalytic activation; recombinant; pH 7.4, 20 °C; concentration(Phosphoenolpyruvate) 0.0011 M, Activation constant(Mg2+) 0.00018 ± 2e-05 M, concentration(Mg2+) 0 to 0.001 M
  H2O + Phosphoenolpyruvate => 2-Phospho-D-glycerate; inhibited by NaCl; concentration(NaCl) 0 to 0.5 M, IC50(NaCl) 0.3 to 0.4 M, concentration(Phosphoenolpyruvate) 0.0011 M
Pyrococcus furiosus: phosphopyruvate hydratase (EC 4.2.1.11), eno (Q8U477). Source: The hyperthermophilic glycolytic enzyme enolase in the archaeon, Pyrococcus furiosus: comparison with mesophilic enolases (PMID 8080274).
  2-Phospho-D-glycerate => Phosphoenolpyruvate + H2O; cofactor Mg2+; pH 8, 70 °C; concentration(Mg2+) 0.001 M, Km(2-Phospho-D-glycerate) 0.0004 M
  2-Phospho-D-glycerate => H2O + Phosphoenolpyruvate; inhibited by Citrate; cofactor Mg2+; rate law Competitive inhibition; pH 8, 70 °C; Ki(Citrate) 0.00013 M, concentration(Citrate) 0 to 0.01 M, IC50(Citrate) 0.0003 M, concentration(Mg2+) 0.001 M
  2-Phospho-D-glycerate => H2O + Phosphoenolpyruvate; inhibited by Isocitrate; cofactor Mg2+; concentration(Mg2+) 0.001 M, IC50(Isocitrate) 0.0002 M
  2-Phospho-D-glycerate => Phosphoenolpyruvate + H2O; inhibited by Phosphate; cofactor Mg2+; concentration(Mg2+) 0.001 M, IC50(Phosphate) 0.02 M
  2-Phospho-D-glycerate => Phosphoenolpyruvate + H2O; inhibited by Citrate; cofactor Mg2+; rate law Competitive inhibition; pH 8, 70 °C; Km(2-Phospho-D-glycerate) 0.0006 M, Ki(Citrate) 0.00013 M, concentration(Mg2+) 0.001 M, concentration(Citrate) 0.00025 M
  2-Phospho-D-glycerate => H2O + Phosphoenolpyruvate; inhibited by Citrate; cofactor Mg2+; rate law Competitive inhibition; pH 8, 70 °C; concentration(Mg2+) 0.001 M, Ki(Citrate) 0.00013 M, concentration(Citrate) 0.001 M, Km(2-Phospho-D-glycerate) 0.005 M
Rattus norvegicus: phosphopyruvate hydratase (EC 4.2.1.11). Source: Competition of several enzymes for a common substrate: a possible model of cellular events (PMID 5367801).
  Phosphoenolpyruvate + H2O => 2-Phospho-D-glycerate; tissue kidney; rate law Michaelis-Menten; pH 7.6, 30 °C; Vmax 3.5e-06 mol s^-1 g^-1, Km(Phosphoenolpyruvate) 0.0009 M
  H2O + Phosphoenolpyruvate => 2-Phospho-D-glycerate; tissue intestine; rate law Michaelis-Menten; pH 7.6, 30 °C; Km(Phosphoenolpyruvate) 0.00025 M, Vmax 5.5e-06 mol s^-1 g^-1
Rattus norvegicus: phosphopyruvate hydratase (EC 4.2.1.11). Source: Permeabilization of animal cells for kinetic studies of intracellular enzymes: In situ behavior of the glycolytic enzymes of erythrocytes (PMID 6450416).
  2-Phospho-D-glycerate => H2O + Phosphoenolpyruvate; tissue erythrocyte; pH 7.4, 37 °C; Km(2-Phospho-D-glycerate) 2e-05 M, concentration(2-Phospho-D-glycerate) 0.0005 M, Vmax 7.6e-08 katal g^-1
  2-Phospho-D-glycerate => Phosphoenolpyruvate + H2O; tissue erythrocyte; pH 7.4, 37 °C; Km(2-Phospho-D-glycerate) 2e-05 M, concentration(2-Phospho-D-glycerate) 0.0005 M, Vmax 1.333e-07 katal g^-1
Rattus norvegicus: phosphopyruvate hydratase (EC 4.2.1.11), Eno1 (P04764). Source: Control of glucose utilization in working perfused rat heart (PMID 7929251).
  2-Phospho-D-glycerate => Phosphoenolpyruvate + H2O; tissue heart; rate law Michaelis-Menten; pH 7.2, 38 °C; Vmax 0.00185 ± 0.0001037 M s^-1, Km(2-Phospho-D-glycerate) 4.5e-05 M
  Phosphoenolpyruvate + H2O => 2-Phospho-D-glycerate; tissue heart; rate law Michaelis-Menten; pH 7.2, 38 °C; Km(Phosphoenolpyruvate) 8.9e-05 M, Vmax 0.002 ± 0.0001233 M s^-1
  2-Phospho-D-glycerate => H2O + Phosphoenolpyruvate; tissue heart; rate law Reversible Michaelis-Menten; pH 7.2, 38 °C; Vmax 0.00185 ± 0.0001037 M s^-1, Vmax 0.002 ± 0.0001233 M s^-1, Km(Phosphoenolpyruvate) 8.9e-05 M, Km(2-Phospho-D-glycerate) 4.5e-05 M
Ricinus communis: phosphopyruvate hydratase (EC 4.2.1.11).
  Phosphoenolpyruvate + H2O => 2-Phospho-D-glycerate; rate law Competitive inhibition; pH 7.5, 21 °C; concentration(Mg2+) 0.01 M, Ki(Ni2+) 0.00038 M
Ricinus communis: phosphopyruvate hydratase (EC 4.2.1.11), P42896. Source: Enolase isozymes from Ricinus communis: partial purification and characterization of the isozymes (PMID 6486806).
  2-Phospho-D-glycerate => H2O + Phosphoenolpyruvate; tissue endosperm; cofactor Mg2+; pH 6; Km(Phosphoenolpyruvate) 0.0026 M, concentration(Phosphoenolpyruvate) 5e-05 to 0.001 M, concentration(Mg2+) 0.01 M
  2-Phospho-D-glycerate => H2O + Phosphoenolpyruvate; tissue endosperm; cofactor Mg2+; pH 7.5; Km(Phosphoenolpyruvate) 0.0072 M, concentration(Mg2+) 0.01 M, concentration(Phosphoenolpyruvate) 5e-05 to 0.001 M
  H2O + Phosphoenolpyruvate => 2-Phospho-D-glycerate; tissue endosperm; cofactor Mg2+; pH 7.5, 21 °C; concentration(Mg2+) 0.01 M, Km(2-Phospho-D-glycerate) 2.5e-05 M, concentration(2-Phospho-D-glycerate) 3e-08 to 1e-05 M
  Phosphoenolpyruvate + H2O => 2-Phospho-D-glycerate; tissue endosperm; cofactor Mg2+; pH 7.5, 21 °C; concentration(2-Phospho-D-glycerate) 3e-08 to 1e-05 M, Km(2-Phospho-D-glycerate) 6.1e-05 M, concentration(Mg2+) 0.01 M
  Phosphoenolpyruvate + H2O => 2-Phospho-D-glycerate; tissue endosperm; inhibited by Ca2+; cofactor Mg2+; rate law Competitive inhibition; pH 7.5, 21 °C; Ki(Ca2+) 0.00014 M, concentration(Mg2+) 0.01 M
  Phosphoenolpyruvate + H2O => 2-Phospho-D-glycerate; tissue endosperm; inhibited by Ca2+; cofactor Mg2+; rate law Competitive inhibition; pH 7.5, 21 °C; Ki(Ca2+) 0.0003 M, concentration(Mg2+) 0.01 M
  Phosphoenolpyruvate + H2O => 2-Phospho-D-glycerate; tissue endosperm; inhibited by Ni2+; cofactor Mg2+; rate law Competitive inhibition; pH 7.5, 21 °C; Ki(Ni2+) 0.00016 M, concentration(Mg2+) 0.01 M
  H2O + Phosphoenolpyruvate => 2-Phospho-D-glycerate; tissue endosperm; inhibited by Diphosphate; cofactor Mg2+; rate law Competitive inhibition; pH 7.5, 21 °C; concentration(Mg2+) 0.01 M, Ki(Diphosphate) 0.00163 M
  H2O + Phosphoenolpyruvate => 2-Phospho-D-glycerate; tissue endosperm; inhibited by Diphosphate; cofactor Mg2+; rate law Competitive inhibition; pH 7.5, 21 °C; Ki(Diphosphate) 0.00167 M, concentration(Mg2+) 0.01 M
  Phosphoenolpyruvate + H2O => 2-Phospho-D-glycerate; tissue endosperm; cofactor Mg2+; pH 7.5, 21 °C; Km(Mg2+) 0.0014 M, concentration(2-Phospho-D-glycerate) 0.0005 M, concentration(Mg2+) 0.001 to 0.03 M
  H2O + Phosphoenolpyruvate => 2-Phospho-D-glycerate; tissue endosperm; cofactor Mg2+; pH 7.5, 21 °C; Km(Mg2+) 0.0012 M, concentration(Mg2+) 0.0005 to 0.03 M, concentration(2-Phospho-D-glycerate) 0.0005 M
  2-Phospho-D-glycerate => Phosphoenolpyruvate + H2O; tissue endosperm; inhibited by 2-Phosphoglycolate; cofactor Mg2+; rate law Competitive inhibition; pH 6; Ki(2-Phosphoglycolate) 0.0008 M, concentration(Mg2+) 0.01 M
  2-Phospho-D-glycerate => Phosphoenolpyruvate + H2O; tissue endosperm; inhibited by 2-Phosphoglycolate; cofactor Mg2+; rate law Competitive inhibition; pH 7.5; Ki(2-Phosphoglycolate) 0.0004 M, concentration(Mg2+) 0.01 M
Saccharomyces cerevisiae: phosphopyruvate hydratase (EC 4.2.1.11).
  2-Phospho-D-glycerate => Phosphoenolpyruvate + H2O; rate law Michaelis-Menten; pH 8.54; Km(2-Phospho-D-glycerate) 3e-05 M, Vmax 0.0006267 katal g^-1
  2-Phospho-D-glycerate => Phosphoenolpyruvate + H2O; rate law Michaelis-Menten; pH 7.6, 25 °C; concentration(2-Phospho-D-glycerate) 3e-06 to 0.003 M, Km(2-Phospho-D-glycerate) 5.7e-05 M
  Phosphoenolpyruvate + H2O => 2-Phospho-D-glycerate; rate law Michaelis-Menten; pH 7.6, 25 °C; Km(Phosphoenolpyruvate) 0.000264 M, concentration(Phosphoenolpyruvate) 8e-06 to 0.004 M
  H2O + Phosphoenolpyruvate => 2-Phospho-D-glycerate; pH 7.5, 25 °C; concentration(Mn2+) 1e-05 M, Km(Phosphoenolpyruvate) 8.3e-05 M, Vmax 0.0007333 katal g^-1, Vmax/Km(Phosphoenolpyruvate) 8833 s^-1 g^-1, Ki((E)-3-Fluoro-phosphoenolpyruvate) 4e-07 ± 6e-08 M, concentration(Phosphoenolpyruvate) 0 to 0.001 M, Ki((Z)-3-Fluoro-phosphoenolpyruvate) 4e-07 ± 2e-08 M
  H2O + Phosphoenolpyruvate => 2-Phospho-D-glycerate; pH 7.5, 25 °C; Ki((E)-3-Fluoro-phosphoenolpyruvate) 2.8e-07 ± 4e-08 M, Vmax/Km(Phosphoenolpyruvate) 3e+04 s^-1 g^-1, concentration(Mg2+) 0.0005 M, Ki((Z)-3-Fluoro-phosphoenolpyruvate) 7.3e-08 ± 6e-09 M, concentration(Phosphoenolpyruvate) 0 to 0.001 M, Vmax 0.0015 katal g^-1, Km(Phosphoenolpyruvate) 5e-05 M
  2-Phospho-D-glycerate => Phosphoenolpyruvate + H2O; rate law Michaelis-Menten; pH 7.1, 25 °C; concentration(Mg2+) 0 to 0.001 M, Km(Mg2+) 6.6e-05 M, concentration(2-Phospho-D-glycerate) 0.001 M
  2-Phospho-D-glycerate => Phosphoenolpyruvate + H2O; rate law Michaelis-Menten; pH 7.1, 25 °C; concentration(2-Phospho-D-glycerate) 0 to 0.001 M, Km(2-Phospho-D-glycerate) 2.5e-05 M, concentration(Mg2+) 0.001 M
  2-Phospho-D-glycerate => Phosphoenolpyruvate + H2O; rate law Inhibition; pH 7.1, 25 °C; concentration(Na+) 0.025 M, concentration(Mg2+) 0 to 0.001 M, concentration(2-Phospho-D-glycerate) 0.001 M, Km(Mg2+) 0.000422 M
  2-Phospho-D-glycerate => Phosphoenolpyruvate + H2O; pH 7.1, 25 °C; concentration(N,N,N-Trimethylmethanaminium chloride) 0.026 M, Km(2-Phospho-D-glycerate) 2.6e-05 M, concentration(Mg2+) 0.001 M, concentration(2-Phospho-D-glycerate) 0 to 0.001 M
  2-Phospho-D-glycerate => H2O + Phosphoenolpyruvate; rate law Inhibition; pH 7.1, 25 °C; concentration(Mg2+) 0 to 0.001 M, concentration(N,N,N-Trimethylmethanaminium chloride) 0.026 M, Km(Mg2+) 0.000127 M, concentration(2-Phospho-D-glycerate) 0.001 M
  2-Phospho-D-glycerate => H2O + Phosphoenolpyruvate; rate law Hyperbolic partial mixed inhibition; pH 7.1, 25 °C; concentration(Mg2+) 0 to 0.001 M, Km(Mg2+) 0.00052 M, concentration(Li+) 0.009 M, concentration(2-Phospho-D-glycerate) 0.001 M
  2-Phospho-D-glycerate => Phosphoenolpyruvate + H2O; rate law Michaelis-Menten; pH 7.1, 25 °C; concentration(Mg2+) 0 to 0.001 M, concentration(2-Phospho-D-glycerate) 0.001 M, Km(Mg2+) 4.4e-05 M
  H2O + Phosphoenolpyruvate => 2-Phospho-D-glycerate; rate law Competitive inhibition; pH 7.5, 25 °C; concentration(Mn2+) 1e-05 M, Ki((E)-3-Cyanophosphoenolpyruvate) 0.00036 M, concentration((E)-3-Cyanophosphoenolpyruvate) 0 to 0.00018 M, concentration(Phosphoenolpyruvate) 0.0003 to 0.0007 M
  H2O + Phosphoenolpyruvate => 2-Phospho-D-glycerate; rate law Competitive inhibition; pH 7.5, 25 °C; Ki((E)-3-Cyanophosphoenolpyruvate) 0.00028 M, concentration((E)-3-Cyanophosphoenolpyruvate) 0 to 0.00017 M, concentration(Phosphoenolpyruvate) 0.00031 to 0.00073 M, concentration(Mg2+) 0.0005 M
  2-Phospho-D-glycerate => H2O + Phosphoenolpyruvate; rate law Michaelis-Menten; pH 8, 25 °C; concentration(unknown compound) 1e-09 M, Km(2-Phospho-D-glycerate) 0.0001 M
Saccharomyces cerevisiae: phosphopyruvate hydratase (EC 4.2.1.11). Source: Can yeast glycolysis be understood in terms of in vitro kinetics of the constituent enzymes? Testing biochemistry (PMID 10951190).
  2-Phospho-D-glycerate => H2O + Phosphoenolpyruvate; Keq 6.7, Km(Phosphoenolpyruvate) 0.0005 M, concentration(Phosphoenolpyruvate) 7e-05 M, Km(2-Phospho-D-glycerate) 4e-05 M, concentration(2-Phospho-D-glycerate) 0.00012 M, Vmax 0.006097 M s^-1
Saccharomyces cerevisiae: phosphopyruvate hydratase (EC 4.2.1.11). Source: Schemes of flux control in a model of Saccharomyces cerevisiae glycolysis (PMID 12180966).
  2-Phospho-D-glycerate => Phosphoenolpyruvate + H2O; Km(2-Phospho-D-glycerate) 4e-05 M, Keq 6.7, Km(Phosphoenolpyruvate) 0.0005 M, Vmax 201.6, concentration(Phosphoenolpyruvate) 6.324e-05 M, concentration(2-Phospho-D-glycerate) 0.0001277 M
Saccharomyces cerevisiae: phosphopyruvate hydratase (EC 4.2.1.11). Source: Measuring enzyme activities under standardized in vivo-like conditions for systems biology (PMID 20067525).
  2-Phospho-D-glycerate => Phosphoenolpyruvate + H2O; Vmax 1.65e-05 ± 6.667e-07 mol s^-1 g^-1, concentration(2-Phospho-D-glycerate) 0.001 M
  2-Phospho-D-glycerate => H2O + Phosphoenolpyruvate; Vmax 1.6e-05 ± 1e-06 mol s^-1 g^-1, concentration(2-Phospho-D-glycerate) 0.001 M
Saccharomyces cerevisiae: phosphopyruvate hydratase (EC 4.2.1.11). Source: A new regulatory principle for in vivo biochemistry: pleiotropic low affinity regulation by the adenine nucleotides--illustrated for the glycolytic enzymes of Saccharomyces cerevisiae (PMID 23856461).
  2-Phospho-D-glycerate => H2O + Phosphoenolpyruvate; rate law Michaelis-Menten; pH 6.8, 30 °C; Vmax 9.833e-05 ± 1.117e-05 mol s^-1 g^-1, Km(2-Phospho-D-glycerate) 0.00021 ± 3.6e-05 M, concentration(2-Phospho-D-glycerate) 0 to 0.003 M
  2-Phospho-D-glycerate => H2O + Phosphoenolpyruvate; activated by Mg2+; inhibited by ATP; rate law Competitive inhibition; pH 6.8, 30 °C; concentration(Mg2+) 0.0001 to 0.01 M, Ki(ATP) 0.0032 ± 0.0012 M, concentration(2-Phospho-D-glycerate) 0 to 0.003 M, concentration(ATP) 0.0001 to 0.01 M
  2-Phospho-D-glycerate => H2O + Phosphoenolpyruvate; activated by Mg2+, ADP; rate law Activation; pH 6.8, 30 °C; concentration(ADP) 0.0001 to 0.01 M, Activation constant(ADP) 0.0021 ± 0.00045 M, concentration(2-Phospho-D-glycerate) 0 to 0.003 M, concentration(Mg2+) 0.0001 to 0.01 M
  2-Phospho-D-glycerate => Phosphoenolpyruvate + H2O; activated by AMP, Mg2+; rate law Activation; pH 6.8, 30 °C; concentration(2-Phospho-D-glycerate) 0 to 0.003 M, concentration(AMP) 0.0001 to 0.01 M, Activation constant(AMP) 0.0043 ± 0.0008 M, concentration(Mg2+) 0.0001 to 0.01 M
Saccharomyces cerevisiae: phosphopyruvate hydratase (EC 4.2.1.11). Source: Nuclear relaxation and kinetic studies of the role of Mn 2+ in the mechanism of enolase (PMID 4572991).
  2-Phospho-D-glycerate => H2O + Phosphoenolpyruvate; activated by Mn2+; rate law Activation; pH 7.5, 25 °C; concentration(2-Phospho-D-glycerate) 2.29e-06 to 5.7e-05 M, concentration(Mn2+) 0.0001 M, Km(Mn2+) 4.5e-06 ± 5e-07 M, Kd(Mn2+) 3.03e-05 ± 9e-06 M, concentration(unknown compound) 0.00057 mg/ml
  2-Phospho-D-glycerate => H2O + Phosphoenolpyruvate; activated by Mn2+; pH 7.5, 25 °C; concentration(Mn2+) 1e-06 to 0.0001 M, concentration(2-Phospho-D-glycerate) 1e-06 to 0.0001 M, Km(2-Phospho-D-glycerate) 4e-06 ± 1.5e-06 M, concentration(unknown compound) 0.00057 mg/ml
  H2O + Phosphoenolpyruvate => 2-Phospho-D-glycerate; activated by Mn2+; Kd(Phosphoenolpyruvate) 5e-07 ± 2e-07 M
Saccharomyces cerevisiae: phosphopyruvate hydratase (EC 4.2.1.11), ENO1 (P00924).
  2-Phospho-D-glycerate => H2O + Phosphoenolpyruvate; rate law Michaelis-Menten; recombinant; pH 6.5, 30 °C; concentration(2-Phospho-D-glycerate) 0 to 0.00333 M, concentration(unknown compound) 1.29e-07 M, kcat 0.7836 ± 0.01487 s^-1, Km(2-Phospho-D-glycerate) 5.24e-05 ± 5.222e-06 M
Saccharomyces cerevisiae: phosphopyruvate hydratase (EC 4.2.1.11), ENO1 (P00924).
  2-Phospho-D-glycerate => Phosphoenolpyruvate + H2O; rate law Michaelis-Menten; recombinant; pH 6.5, 30 °C; Km(2-Phospho-D-glycerate) 6.583e-05 ± 8.526e-06 M, concentration(unknown compound) 8.042e-09 M, concentration(2-Phospho-D-glycerate) 3.125e-05 to 0.00333 M, kcat 3.939 ± 0.1034 s^-1
Saccharomyces cerevisiae: phosphopyruvate hydratase (EC 4.2.1.11), ENO1 (P00924).
  2-Phospho-D-glycerate => H2O + Phosphoenolpyruvate; concentration(2-Phospho-D-glycerate) 6.774e-05 M, Km(2-Phospho-D-glycerate) 4.3e-05 M, Keq 6.7, concentration(Phosphoenolpyruvate) 0.00061 M, kcat 7.6 s^-1, Km(Phosphoenolpyruvate) 0.0005 M, concentration(unknown compound) 0.0006864 M
Saccharomyces cerevisiae: phosphopyruvate hydratase (EC 4.2.1.11), ENO1 (P00924). Source: Role of metal ions in catalysis by enolase: an ordered kinetic mechanism for a single substrate enzyme (PMID 11434770).
  2-Phospho-D-glycerate => Phosphoenolpyruvate + H2O; cofactor Mg2+; rate law Substrate inhibition (hyperbolic); pH 7.5; kcat 84 ± 3 s^-1, Ki(Mg2+) 0.1 ± 0.04 M, kcat/Km(Mg2+) 1.4e+06 ± 1e+05 M^-1 s^-1, Ki(Mg2+) 0.012 ± 0.002 M, Km(Mg2+) 6e-05 M, concentration(unknown compound) 2e-08 M, concentration(Mg2+) 1e-06 to 0.1 M, concentration(2-Phospho-D-glycerate) 0.001 M
  Phosphoenolpyruvate + H2O => 2-Phospho-D-glycerate; cofactor Mg2+; rate law Substrate inhibition (hyperbolic); pH 7.5; Ki(Mg2+) 0.015 ± 0.005 M, Km(Mg2+) 1.2e-05 M, concentration(Phosphoenolpyruvate) 0.001 M, kcat/Km(Mg2+) 1.3e+06 ± 2e+05 M^-1 s^-1, concentration(Mg2+) 1e-06 to 0.1 M, Ki(Mg2+) 0.07 ± 0.04 M, kcat 15.6 ± 0.6 s^-1, concentration(unknown compound) 2e-08 M
  2-Phospho-D-glycerate => Phosphoenolpyruvate + H2O; cofactor Mn2+; rate law Substrate inhibition (hyperbolic); pH 7.5; concentration(unknown compound) 2e-08 M, Ki(Mn2+) 0.00054 ± 9e-05 M, concentration(2-Phospho-D-glycerate) 0.001 M, kcat 72 ± 4 s^-1, concentration(Mn2+) 1e-08 to 0.1 M, Ki(Mn2+) 2.4e-05 ± 3e-06 M, kcat/Km(Mn2+) 2.6e+07 ± 2e+06 M^-1 s^-1, Km(Mn2+) 2.8e-06 M
  2-Phospho-D-glycerate => H2O + Phosphoenolpyruvate; cofactor Zn2+; rate law Substrate inhibition (hyperbolic); pH 7.5; kcat/Km(Zn2+) 1.1e+07 ± 1e+06 M^-1 s^-1, concentration(Zn2+) 1e-08 to 2e-05 M, concentration(2-Phospho-D-glycerate) 0.001 M, Km(Zn2+) 2.9e-06 M, Ki(Zn2+) 1.2e-05 ± 3e-06 M, concentration(unknown compound) 2e-08 M, kcat 32 ± 4 s^-1, Ki(Zn2+) 0.0003 ± 0.0001 M
  2-Phospho-D-glycerate => H2O + Phosphoenolpyruvate; cofactor Co2+; rate law Substrate inhibition (hyperbolic); pH 7.5; kcat/Km(Co2+) 1.7e+07 ± 2e+06 M^-1 s^-1, Km(Co2+) 1.8e-06 M, concentration(unknown compound) 2e-08 M, concentration(2-Phospho-D-glycerate) 0.001 M, Ki(Co2+) 0 to 9e-06 M, Ki(Co2+) 0.00015 ± 2e-05 M, kcat 31 ± 5 s^-1, concentration(Co2+) 1e-08 to 2e-05 M
Saccharomyces cerevisiae: phosphopyruvate hydratase (EC 4.2.1.11), ENO1 (P00924). Source: Functional and structural changes due to a serine to alanine mutation in the active-site flap of enolase (PMID 12054465).
  2-Phospho-D-glycerate => Phosphoenolpyruvate + H2O; cofactor Mg2+; concentration(Mg2+) 4e-05 to 0.1 M, kcat 0.0078 ± 0.0002 s^-1, concentration(2-Phospho-D-glycerate) 0.001 M, concentration(Enzyme) 2e-05 M, kcat/Km(Mg2+) 16 ± 3 M^-1 s^-1
  2-Phospho-D-glycerate => H2O + Phosphoenolpyruvate; cofactor Mn2+; kcat 0.0191 ± 0.0005 s^-1, kcat/Km(Mn2+) 5.3 ± 0.5 M^-1 s^-1, concentration(Enzyme) 2e-05 M, concentration(2-Phospho-D-glycerate) 0.001 M, concentration(Mn2+) 4e-05 to 0.1 M
  2-Phospho-D-glycerate => H2O + Phosphoenolpyruvate; cofactor Mg2+; rate law Inhibition; recombinant; pH 7.5; concentration(Mg2+) 4e-05 to 0.1 M, kcat/Km(Mg2+) 1.4e+06 ± 1e+05 M^-1 s^-1, concentration(2-Phospho-D-glycerate) 0.001 M, Ki(Mg2+) 0.012 ± 0.002 M, concentration(unknown compound) 2e-05 M, kcat 84 ± 3 s^-1
  2-Phospho-D-glycerate => Phosphoenolpyruvate + H2O; cofactor Mn2+; rate law Inhibition; recombinant; pH 7.5; concentration(unknown compound) 2e-05 M, kcat 72 ± 4 s^-1, kcat/Km(Mn2+) 2.6e+07 ± 2e+06 M^-1 s^-1, concentration(Mn2+) 4e-05 to 0.1 M, concentration(2-Phospho-D-glycerate) 0.001 M, Ki(Mn2+) 2.4e-05 ± 3e-06 M
  2-Phospho-D-glycerate => H2O + Phosphoenolpyruvate; cofactor Zn2+; rate law Inhibition; recombinant; pH 7.5; concentration(unknown compound) 2e-05 M, kcat 32 ± 4 s^-1, Ki(Zn2+) 1.2e-05 ± 3e-06 M, kcat/Km(Zn2+) 1.1e+07 ± 1e+06 M^-1 s^-1, concentration(2-Phospho-D-glycerate) 0.001 M, concentration(Zn2+) 4e-05 to 0.1 M
  2-Phospho-D-glycerate => Phosphoenolpyruvate + H2O; cofactor Co2+; rate law Inhibition; recombinant; pH 7.5; Ki(Co2+) 0 to 9e-06 M, kcat/Km(Co2+) 1.7e+07 ± 2e+06 M^-1 s^-1, kcat 31 ± 5 s^-1, concentration(2-Phospho-D-glycerate) 0.001 M, concentration(unknown compound) 2e-05 M, concentration(Co2+) 4e-05 to 0.1 M
  2-Phospho-D-glycerate => H2O + Phosphoenolpyruvate; cofactor Zn2+; kcat 0.039 ± 0.005 s^-1, concentration(2-Phospho-D-glycerate) 0.001 M, concentration(Zn2+) 4e-05 to 0.1 M, kcat/Km(Zn2+) 500 ± 100 M^-1 s^-1, concentration(Enzyme) 2e-05 M, Ki(Zn2+) 0.0009 ± 0.0003 M
  2-Phospho-D-glycerate => Phosphoenolpyruvate + H2O; cofactor Ni2+; concentration(2-Phospho-D-glycerate) 0.001 M, Ki(Ni2+) 0.022 ± 0.003 M, concentration(Ni2+) 4e-05 to 0.1 M, kcat 0.059 ± 0.002 s^-1, concentration(Enzyme) 2e-05 M, kcat/Km(Ni2+) 120 ± 10 M^-1 s^-1
  2-Phospho-D-glycerate => Phosphoenolpyruvate + H2O; cofactor Co2+; concentration(Co2+) 4e-05 to 0.1 M, concentration(Enzyme) 2e-05 M, concentration(2-Phospho-D-glycerate) 0.001 M, kcat 0.056 ± 0.003 s^-1, Ki(Co2+) 0.12 ± 0.03 M, kcat/Km(Co2+) 70 ± 10 M^-1 s^-1
Saccharomyces cerevisiae: phosphopyruvate hydratase (EC 4.2.1.11), ENO1 (P00924). Source: Kinetic characterization, structure modelling studies and crystallization of Trypanosoma brucei enolase (PMID 12869196).
  2-Phospho-D-glycerate => H2O + Phosphoenolpyruvate; cofactor Mg2+; rate law Substrate inhibition; pH 7.6, 25 °C; Km(Mg2+) 0.00043 M, Ki(Mg2+) 0.043 M, concentration(Mg2+) 0 to 0.16 M, concentration(2-Phospho-D-glycerate) 0.001 M
Saccharomyces cerevisiae: phosphopyruvate hydratase (EC 4.2.1.11), ENO1 (P00924). Source: The Saccharomyces cerevisiae enolase-related regions encode proteins that are active enolases (PMID 23359425).
  2-Phospho-D-glycerate => Phosphoenolpyruvate + H2O; cofactor Mg2+; rate law Michaelis-Menten; recombinant; pH 7.1; kcat 71.4 ± 0.5 s^-1, Km(2-Phospho-D-glycerate) 3.205e-05 ± 8.9e-07 M, concentration(2-Phospho-D-glycerate) 3e-05 to 0.00099 M, concentration(Mg2+) 0.0005 M
  2-Phospho-D-glycerate => Phosphoenolpyruvate + H2O; cofactor Mg2+; rate law Modified substrate inhibition; recombinant; pH 7.1; Km(Mg2+) 4.93e-05 ± 4.8e-06 M, concentration(2-Phospho-D-glycerate) 0.001 M, Ki(Mg2+) 0.0021 ± 0.001 M, concentration(Mg2+) 1e-05 to 0.009 M
Saccharomyces cerevisiae: phosphopyruvate hydratase (EC 4.2.1.11), ENO1 (P00924). Source: A model of yeast glycolysis based on a consistent kinetic characterisation of all its enzymes (PMID 23831062).
  2-Phospho-D-glycerate => Phosphoenolpyruvate + H2O; rate law Michaelis-Menten; recombinant; pH 6.5, 30 °C; concentration(2-Phospho-D-glycerate) 0 to 0.00333 M, kcat 7.6 ± 0.14 s^-1, Km(2-Phospho-D-glycerate) 4.3e-05 ± 4e-06 M
Saccharomyces cerevisiae: phosphopyruvate hydratase (EC 4.2.1.11), ENO1 (P00924). Source: Studies on the regulation of enolases and compartmentation of cytosolic enzymes in Saccharomyces cerevisiae (PMID 3545298).
  2-Phospho-D-glycerate => H2O + Phosphoenolpyruvate; pH 7.6; concentration(2-Phospho-D-glycerate) 0 to 0.00092 M, Km(2-Phospho-D-glycerate) 4e-05 to 5e-05 M
  Phosphoenolpyruvate + H2O => 2-Phospho-D-glycerate; pH 7.6; Km(Phosphoenolpyruvate) 0.0005 to 0.00056 M, concentration(Phosphoenolpyruvate) 0 to 0.005 M